Vitamin B6 metabolism in an organism that the file does not name
Subsystem of Published model iPP668, a genome-scale metabolic model of an organism that the file does not name. It holds 3 reactions.
The model file names no subsystems; reactions are grouped by the subsystem or pathway that their identifiers have in BiGG, VMH, KEGG or MetaCyc, so a group may be only a fragment of its pathway.

1. PDX5PSYN
   g3p + nad + phthr + pyr => 2 co2 + 2 h2o + nadh + pdx5p + pi  (cytoplasm)

2. PDX5PO
   o2 + pdx5p <=> h2o2 + pydx5p  (cytoplasm)

3. Pyridoxine oxidase, EC 1.1.3.12, 1.4.3.5
   o2 + pydxn <=> h2o2 + pydx  (cytoplasm)